PLET1 (Homo sapiens): relations recorded in Comparative Toxicogenomics Database

PLET1 is affected by benzo[a]pyrene [PMID 27901495]; bisphenol A [PMID 31601247]; cadmium atom [PMID 24376830, 35301059]; fulvestrant [PMID 31601247].